QRICH1
Type: protein
Organism: Homo sapiens
Identifier: Q2TAL8
Protein name: Transcriptional regulator QRICH1

Targets:
QRICH1 up-regulates Cell_death (phenotype) (indirect). PMID 33384352
QRICH1 increases the expression of EARS2 by transcriptional regulation. PMID 33384352
QRICH1 increases the expression of FARS2 by transcriptional regulation. PMID 33384352
QRICH1 increases the expression of FARSB by transcriptional regulation. PMID 33384352
QRICH1 increases the expression of GARS1 by transcriptional regulation. PMID 33384352
QRICH1 increases the expression of IARS1 by transcriptional regulation. PMID 33384352
QRICH1 increases the expression of TARS2 by transcriptional regulation. PMID 33384352
QRICH1 increases the expression of VARS1 by transcriptional regulation. PMID 33384352
QRICH1 increases the expression of VARS2 by transcriptional regulation. PMID 33384352
QRICH1 increases the expression of WARS1 by transcriptional regulation. PMID 33384352
QRICH1 increases the expression of WARS2 by transcriptional regulation. PMID 33384352
QRICH1 increases the expression of YARS1 by transcriptional regulation. PMID 33384352
QRICH1 increases the expression of YARS2 by transcriptional regulation. PMID 33384352